Curated chemical-gene interactions, Comparative Toxicogenomics Database (part 7 of 27)
Organism: Mus musculus

- [the compound deficiency co-treated with Choline deficiency co-treated with Folic Acid deficiency] results in increased methylation of DCAF11 gene (PMID 20938992)
- [the compound deficiency co-treated with Choline deficiency co-treated with Folic Acid deficiency] results in decreased expression of DCAF12L1 mRNA (PMID 20938992)
- [the compound deficiency co-treated with Choline deficiency co-treated with Folic Acid deficiency] results in decreased expression of DCAF12L2 mRNA (PMID 20938992)
- [the compound deficiency co-treated with Choline deficiency co-treated with Folic Acid deficiency] results in increased expression of DCAF7 mRNA (PMID 20938992)
- [the compound deficiency co-treated with Choline deficiency co-treated with Folic Acid deficiency] results in increased methylation of DCAF8 gene (PMID 20938992)
- [the compound deficiency co-treated with Choline deficiency co-treated with Folic Acid deficiency] results in decreased methylation of DCDC2A gene (PMID 20938992)
- [the compound deficiency co-treated with Choline deficiency co-treated with Folic Acid deficiency] results in increased expression of DCDC2A mRNA (PMID 20938992)
- [the compound deficiency co-treated with Choline deficiency co-treated with Folic Acid deficiency] results in increased expression of DCLK1 mRNA (PMID 20938992)
- [the compound deficiency co-treated with Choline deficiency co-treated with Folic Acid deficiency] results in increased expression of DCLK2 mRNA (PMID 20938992)
- [the compound deficiency co-treated with Choline deficiency co-treated with Folic Acid deficiency] results in decreased expression of DCLRE1C mRNA (PMID 20938992)
- [the compound deficiency co-treated with Choline deficiency co-treated with Folic Acid deficiency] results in increased expression of DCN mRNA (PMID 20938992)
- [the compound deficiency co-treated with Choline deficiency co-treated with Folic Acid deficiency] results in decreased methylation of DCPP3 gene (PMID 20938992)
- [the compound deficiency co-treated with Choline deficiency co-treated with Folic Acid deficiency] results in decreased methylation of DCST1 gene (PMID 20938992)
- [the compound deficiency co-treated with Choline deficiency co-treated with Folic Acid deficiency] results in increased expression of DCSTAMP mRNA (PMID 20938992)
- [the compound deficiency co-treated with Choline deficiency co-treated with Folic Acid deficiency] results in increased expression of DCTD mRNA (PMID 20938992)
- [the compound deficiency co-treated with Choline deficiency co-treated with Folic Acid deficiency] results in decreased expression of DCUN1D4 mRNA (PMID 20938992)
- [the compound deficiency co-treated with Choline deficiency co-treated with Folic Acid deficiency] results in decreased methylation of DDB1 gene (PMID 20938992)
- [Choline deficiency co-treated with the compound deficiency] results in increased expression of DDIT3 mRNA (PMID 33940107)
- [the compound deficiency co-treated with Choline deficiency co-treated with Folic Acid deficiency] results in decreased methylation of DDIT4 gene (PMID 20938992)
- [the compound deficiency co-treated with Choline deficiency co-treated with Folic Acid deficiency] results in decreased methylation of and results in increased expression of DDIT4L (PMID 20938992)
- [the compound deficiency co-treated with Choline deficiency co-treated with Folic Acid deficiency] results in decreased methylation of DDIT4L gene (PMID 20938992)
- [the compound deficiency co-treated with Choline deficiency co-treated with Folic Acid deficiency] results in increased expression of DDIT4L mRNA (PMID 20938992)
- [the compound deficiency co-treated with Choline deficiency co-treated with Folic Acid deficiency] results in increased methylation of DDN gene (PMID 20938992)
- [the compound deficiency co-treated with Choline deficiency co-treated with Folic Acid deficiency] results in increased expression of DDR1 mRNA (PMID 20938992)
- [the compound deficiency co-treated with Choline deficiency co-treated with Folic Acid deficiency] results in increased methylation of DDX20 gene (PMID 20938992)
- [the compound deficiency co-treated with Choline deficiency co-treated with Folic Acid deficiency] results in increased methylation of DDX49 gene (PMID 20938992)
- [the compound deficiency co-treated with Choline deficiency co-treated with Folic Acid deficiency] results in decreased methylation of DDX5 gene (PMID 20938992)
- [the compound deficiency co-treated with Choline deficiency co-treated with Folic Acid deficiency] results in decreased methylation of DDX50 gene (PMID 20938992)
- [the compound deficiency co-treated with Choline deficiency co-treated with Folic Acid deficiency] results in decreased methylation of DDX55 gene (PMID 20938992)
- [the compound deficiency co-treated with Choline deficiency co-treated with Folic Acid deficiency] results in increased methylation of DDX56 gene (PMID 20938992)
- [the compound deficiency co-treated with Choline deficiency co-treated with Folic Acid deficiency] results in decreased methylation of DECR1 gene (PMID 20938992)
- [the compound deficiency co-treated with Choline deficiency co-treated with Folic Acid deficiency] results in increased methylation of DEDD gene (PMID 20938992)
- [the compound deficiency co-treated with Choline deficiency co-treated with Folic Acid deficiency] results in increased expression of DEF6 mRNA (PMID 20938992)
- [the compound deficiency co-treated with Choline deficiency co-treated with Folic Acid deficiency] results in increased expression of DEGS2 mRNA (PMID 20938992)
- [the compound deficiency co-treated with Choline deficiency co-treated with Folic Acid deficiency] results in increased methylation of DEGS2 gene (PMID 20938992)
- [the compound deficiency co-treated with Choline deficiency co-treated with Folic Acid deficiency] results in increased expression of DENND1C mRNA (PMID 20938992)
- [the compound deficiency co-treated with Choline deficiency co-treated with Folic Acid deficiency] results in increased methylation of DENND2D gene (PMID 20938992)
- [the compound deficiency co-treated with Choline deficiency co-treated with Folic Acid deficiency] results in decreased methylation of and results in increased expression of DENR (PMID 20938992)
- [the compound deficiency co-treated with Choline deficiency co-treated with Folic Acid deficiency] results in decreased methylation of DENR gene (PMID 20938992)
- [the compound deficiency co-treated with Choline deficiency co-treated with Folic Acid deficiency] results in increased expression of DENR mRNA (PMID 20938992)
- [the compound co-treated with Choline co-treated with Folic Acid co-treated with Betaine co-treated with Vitamin B 12 co-treated with Zinc] results in decreased expression of DEPP1 mRNA (PMID 33549593)
- [the compound deficiency co-treated with Choline deficiency co-treated with Folic Acid deficiency] results in decreased expression of DEPTOR mRNA (PMID 20938992)
- [the compound deficiency co-treated with Choline deficiency co-treated with Folic Acid deficiency] results in increased expression of DET1 mRNA (PMID 20938992)
- [Choline deficiency co-treated with the compound deficiency] results in increased expression of DGAT1 mRNA (PMID 25178843)
- [the compound deficiency co-treated with Choline deficiency co-treated with Folic Acid deficiency] results in decreased methylation of DGAT1 gene (PMID 20938992)
- [Smoke co-treated with the compound deficiency co-treated with Choline deficiency co-treated with Dietary Fats] results in increased expression of DGAT1 mRNA (PMID 31678261)
- [3,4,5,3',4'-pentachlorobiphenyl co-treated with the compound deficiency co-treated with Choline deficiency] results in decreased expression of DGAT2 mRNA (PMID 28973532)
- [Choline deficiency co-treated with the compound deficiency] results in decreased expression of DGAT2 mRNA (PMID 25178843)
- the compound inhibits the reaction [[Choline deficiency co-treated with the compound deficiency] results in decreased expression of DGAT2 mRNA] (PMID 25178843)
- [Smoke co-treated with the compound deficiency co-treated with Choline deficiency co-treated with Dietary Fats] results in increased expression of DGAT2 mRNA (PMID 31678261)
- [the compound deficiency co-treated with Choline deficiency co-treated with Folic Acid deficiency] results in decreased methylation of DGKE gene (PMID 20938992)
- [the compound deficiency co-treated with Choline deficiency co-treated with Folic Acid deficiency] results in decreased expression of DHCR7 mRNA (PMID 20938992)
- [the compound deficiency co-treated with Choline deficiency co-treated with Folic Acid deficiency] results in decreased expression of DHFR mRNA (PMID 20938992)
- [Choline deficiency co-treated with Folic Acid deficiency co-treated with the compound deficiency] results in increased expression of DHRS9 mRNA (PMID 29127188)
- [the compound deficiency co-treated with Choline deficiency co-treated with Folic Acid deficiency] results in decreased expression of DHTKD1 mRNA (PMID 20938992)
- [the compound deficiency co-treated with Choline deficiency co-treated with Folic Acid deficiency] results in decreased methylation of DHTKD1 gene (PMID 20938992)
- [the compound deficiency co-treated with Choline deficiency co-treated with Folic Acid deficiency] results in increased methylation of DHX29 gene (PMID 20938992)
- [the compound deficiency co-treated with Choline deficiency co-treated with Folic Acid deficiency] results in decreased methylation of DHX33 gene (PMID 20938992)
- [the compound deficiency co-treated with Choline deficiency co-treated with Folic Acid deficiency] results in decreased methylation of DICER1 gene (PMID 20938992)
- [the compound deficiency co-treated with Choline deficiency co-treated with Folic Acid deficiency] results in decreased methylation of DIDO1 gene (PMID 20938992)
- [the compound deficiency co-treated with Choline deficiency co-treated with Folic Acid deficiency] results in decreased methylation of DIO3 gene (PMID 20938992)
- [the compound deficiency co-treated with Choline deficiency co-treated with Folic Acid deficiency] results in decreased methylation of DIRAS1 gene (PMID 20938992)
- [the compound deficiency co-treated with Choline deficiency co-treated with Folic Acid deficiency] results in increased methylation of DISP2 gene (PMID 20938992)
- [the compound deficiency co-treated with Choline deficiency co-treated with Folic Acid deficiency] results in decreased methylation of DISP3 gene (PMID 20938992)
- [the compound deficiency co-treated with Choline deficiency co-treated with Folic Acid deficiency] results in increased methylation of DKC1 gene (PMID 20938992)
- [the compound deficiency co-treated with Choline deficiency co-treated with Folic Acid deficiency] results in decreased methylation of DKK2 gene (PMID 20938992)
- [the compound deficiency co-treated with Choline deficiency co-treated with Folic Acid deficiency] results in decreased methylation of and results in increased expression of DKK3 (PMID 20938992)
- [the compound deficiency co-treated with Choline deficiency co-treated with Folic Acid deficiency] results in decreased methylation of DKK3 gene (PMID 20938992)
- [the compound deficiency co-treated with Choline deficiency co-treated with Folic Acid deficiency] results in increased expression of DKK3 mRNA (PMID 20938992)
- [the compound deficiency co-treated with Choline deficiency co-treated with Folic Acid deficiency] results in decreased methylation of and results in increased expression of DLGAP2 (PMID 20938992)
- [the compound deficiency co-treated with Choline deficiency co-treated with Folic Acid deficiency] results in decreased methylation of DLGAP2 gene (PMID 20938992)
- [the compound deficiency co-treated with Choline deficiency co-treated with Folic Acid deficiency] results in increased expression of DLGAP2 mRNA (PMID 20938992)
- [the compound deficiency co-treated with Choline deficiency co-treated with Folic Acid deficiency] results in decreased methylation of DLGAP4 gene (PMID 20938992)
- [the compound deficiency co-treated with Choline deficiency co-treated with Folic Acid deficiency] results in increased methylation of DLL4 gene (PMID 20938992)
- [the compound deficiency co-treated with Choline deficiency co-treated with Folic Acid deficiency] results in decreased methylation of DLX1 gene (PMID 20938992)
- [the compound deficiency co-treated with Choline deficiency co-treated with Folic Acid deficiency] results in decreased methylation of and results in increased expression of DMPK (PMID 20938992)
- [the compound deficiency co-treated with Choline deficiency co-treated with Folic Acid deficiency] results in decreased methylation of DMPK gene (PMID 20938992)
- [the compound deficiency co-treated with Choline deficiency co-treated with Folic Acid deficiency] results in increased expression of DMPK mRNA (PMID 20938992)
- [the compound deficiency co-treated with Choline deficiency co-treated with Folic Acid deficiency] results in increased methylation of DMRTA2 gene (PMID 20938992)
- [the compound deficiency co-treated with Choline deficiency co-treated with Folic Acid deficiency] results in increased methylation of DMRTC2 gene (PMID 20938992)
- [the compound deficiency co-treated with Choline deficiency co-treated with Folic Acid deficiency] results in decreased methylation of DNAAF1 gene (PMID 20938992)
- [the compound deficiency co-treated with Choline deficiency co-treated with Folic Acid deficiency] results in increased expression of DNAH11 mRNA (PMID 20938992)
- [the compound deficiency co-treated with Choline deficiency co-treated with Folic Acid deficiency] results in increased expression of DNAH12 mRNA (PMID 20938992)
- [the compound deficiency co-treated with Choline deficiency co-treated with Folic Acid deficiency] results in increased expression of DNAH2 mRNA (PMID 20938992)
- [the compound deficiency co-treated with Choline deficiency co-treated with Folic Acid deficiency] results in increased expression of DNAI4 mRNA (PMID 20938992)
- [the compound deficiency co-treated with Choline deficiency co-treated with Folic Acid deficiency] results in decreased methylation of DNAJB5 gene (PMID 20938992)
- [the compound deficiency co-treated with Choline deficiency co-treated with Folic Acid deficiency] results in decreased methylation of DNAJC1 gene (PMID 20938992)
- [the compound deficiency co-treated with Choline deficiency co-treated with Folic Acid deficiency] results in decreased methylation of DNAJC10 gene (PMID 20938992)
- [the compound deficiency co-treated with Choline deficiency co-treated with Folic Acid deficiency] results in increased expression of DNAJC11 mRNA (PMID 20938992)
- [the compound deficiency co-treated with Choline deficiency co-treated with Folic Acid deficiency] results in decreased expression of DNAJC19 mRNA (PMID 20938992)
- [the compound deficiency co-treated with Choline deficiency co-treated with Folic Acid deficiency] results in increased methylation of DNM2 gene (PMID 20938992)
- [the compound deficiency co-treated with Choline deficiency co-treated with Folic Acid deficiency co-treated with sodium arsenite] results in decreased expression of DNMT1 mRNA (PMID 20978746)
- [the compound deficiency co-treated with Choline deficiency co-treated with Folic Acid deficiency] results in decreased expression of DNMT1 mRNA (PMID 20978746)
- [the compound deficiency co-treated with Choline deficiency] results in increased expression of DNMT1 mRNA (PMID 25690533)
- [the compound deficiency co-treated with Choline deficiency] results in increased expression of DNMT1 protein (PMID 25690533)
- [the compound deficiency co-treated with Choline deficiency co-treated with Folic Acid deficiency] results in increased expression of DNMT3A mRNA (PMID 20938992)
- [the compound deficiency co-treated with Choline deficiency co-treated with Folic Acid deficiency] results in increased expression of DNMT3A protein (PMID 20548288)
- [the compound deficiency co-treated with Choline deficiency] results in increased expression of DNMT3A mRNA (PMID 25690533)
- [the compound deficiency co-treated with Choline deficiency] results in increased expression of DNMT3A protein (PMID 25690533)
- [the compound deficiency co-treated with Choline deficiency co-treated with Folic Acid deficiency] results in increased expression of DNMT3B protein (PMID 20548288)
- the compound inhibits the reaction [Cocaine results in decreased expression of DNMT3B mRNA] (PMID 22438930)
- the compound inhibits the reaction [Cocaine results in decreased expression of DNMT3B protein] (PMID 22438930)
- [the compound deficiency co-treated with Choline deficiency co-treated with Folic Acid deficiency] results in decreased methylation of DNPEP gene (PMID 20938992)
- [the compound deficiency co-treated with Choline deficiency co-treated with Folic Acid deficiency] results in increased methylation of DOC2B gene (PMID 20938992)
- [the compound deficiency co-treated with Choline deficiency co-treated with Folic Acid deficiency] results in decreased expression of DOCK4 mRNA (PMID 20938992)
- [the compound deficiency co-treated with Choline deficiency co-treated with Folic Acid deficiency] results in decreased expression of DOCK6 mRNA (PMID 20938992)
- [the compound deficiency co-treated with Choline deficiency co-treated with Folic Acid deficiency] results in decreased expression of DOCK8 mRNA (PMID 20938992)
- [the compound deficiency co-treated with Choline deficiency co-treated with Folic Acid deficiency] results in increased expression of DOK1 mRNA (PMID 20938992)
- [the compound deficiency co-treated with Choline deficiency co-treated with Folic Acid deficiency] results in increased expression of DOK2 mRNA (PMID 20938992)
- [the compound deficiency co-treated with Choline deficiency co-treated with Folic Acid deficiency] results in increased methylation of DOLK gene (PMID 20938992)
- [the compound deficiency co-treated with Choline deficiency co-treated with Folic Acid deficiency] results in decreased methylation of DOLPP1 gene (PMID 20938992)
- [the compound deficiency co-treated with Choline deficiency co-treated with Folic Acid deficiency] results in increased expression of DPEP1 mRNA (PMID 20938992)
- [the compound deficiency co-treated with Choline deficiency co-treated with Folic Acid deficiency] results in increased methylation of DPF1 gene (PMID 20938992)
- [the compound deficiency co-treated with Choline deficiency co-treated with Folic Acid deficiency] results in decreased methylation of DPF3 gene (PMID 20938992)
- [the compound deficiency co-treated with Choline deficiency co-treated with Folic Acid deficiency] results in increased methylation of DPP10 gene (PMID 20938992)
- [the compound deficiency co-treated with Choline deficiency co-treated with Folic Acid deficiency] results in decreased methylation of DPP6 gene (PMID 20938992)
- [the compound deficiency co-treated with Choline deficiency co-treated with Folic Acid deficiency] results in increased expression of DPPA3 mRNA (PMID 20938992)
- [the compound deficiency co-treated with Choline deficiency co-treated with Folic Acid deficiency] results in increased expression of DPYSL4 mRNA (PMID 20938992)
- [the compound deficiency co-treated with Choline deficiency co-treated with Folic Acid deficiency] results in increased methylation of DRD4 gene (PMID 20938992)
- [the compound deficiency co-treated with Choline deficiency co-treated with Folic Acid deficiency] results in increased methylation of DRGX gene (PMID 20938992)
- [the compound deficiency co-treated with Choline deficiency co-treated with Folic Acid deficiency] results in decreased expression of DSC2 mRNA (PMID 20938992)
- [the compound deficiency co-treated with Choline deficiency co-treated with Folic Acid deficiency] results in increased expression of DST mRNA (PMID 20938992)
- [the compound deficiency co-treated with Choline deficiency co-treated with Folic Acid deficiency] results in decreased methylation of DTD1 gene (PMID 20938992)
- [the compound deficiency co-treated with Choline deficiency co-treated with Folic Acid deficiency] results in increased expression of DTNA mRNA (PMID 20938992)
- [the compound deficiency co-treated with Choline deficiency co-treated with Folic Acid deficiency] results in increased expression of DTX3 mRNA (PMID 20938992)
- [the compound deficiency co-treated with Choline deficiency co-treated with Folic Acid deficiency] results in increased expression of DUOXA1 mRNA (PMID 20938992)
- [the compound deficiency co-treated with Choline deficiency co-treated with Folic Acid deficiency] results in decreased methylation of DUS1L gene (PMID 20938992)
- [the compound deficiency co-treated with Choline deficiency co-treated with Folic Acid deficiency] results in decreased methylation of DUS3L gene (PMID 20938992)
- [the compound deficiency co-treated with Choline deficiency co-treated with Folic Acid deficiency] results in increased methylation of DUSP1 gene (PMID 20938992)
- [the compound deficiency co-treated with Choline deficiency co-treated with Folic Acid deficiency] results in increased expression of DUSP10 mRNA (PMID 20938992)
- [the compound deficiency co-treated with Choline deficiency co-treated with Folic Acid deficiency] results in increased expression of DUSP11 mRNA (PMID 20938992)
- [the compound deficiency co-treated with Choline deficiency co-treated with Folic Acid deficiency] results in increased expression of DUSP14 mRNA (PMID 20938992)
- [the compound deficiency co-treated with Choline deficiency co-treated with Folic Acid deficiency] results in increased expression of DUSP2 mRNA (PMID 20938992)
- [the compound deficiency co-treated with Choline deficiency co-treated with Folic Acid deficiency] results in increased methylation of DUSP26 gene (PMID 20938992)
- [the compound deficiency co-treated with Choline deficiency co-treated with Folic Acid deficiency] results in increased methylation of DUSP4 gene (PMID 20938992)
- [the compound deficiency co-treated with Choline deficiency co-treated with Folic Acid deficiency] results in decreased methylation of and results in increased expression of DUSP9 (PMID 20938992)
- [the compound deficiency co-treated with Choline deficiency co-treated with Folic Acid deficiency] results in decreased methylation of DUSP9 gene (PMID 20938992)
- [the compound deficiency co-treated with Choline deficiency co-treated with Folic Acid deficiency] results in increased expression of DUSP9 mRNA (PMID 20938992)
- [the compound deficiency co-treated with Choline deficiency co-treated with Folic Acid deficiency] results in decreased methylation of DVL2 gene (PMID 20938992)
- [the compound deficiency co-treated with Choline deficiency co-treated with Folic Acid deficiency] results in increased methylation of DYM gene (PMID 20938992)
- [the compound deficiency co-treated with Choline deficiency co-treated with Folic Acid deficiency] results in increased expression of DYNC2LI1 mRNA (PMID 20938992)
- [the compound deficiency co-treated with Choline deficiency co-treated with Folic Acid deficiency] results in increased expression of DYNLL1 mRNA (PMID 20938992)
- [the compound deficiency co-treated with Choline deficiency co-treated with Folic Acid deficiency] results in decreased expression of DYNLL2 mRNA (PMID 20938992)
- [the compound deficiency co-treated with Choline deficiency co-treated with Folic Acid deficiency] results in increased expression of DYNLT1 mRNA (PMID 20938992)
- [the compound deficiency co-treated with Choline deficiency co-treated with Folic Acid deficiency] results in increased expression of DYNLT2A1 mRNA (PMID 20938992)
- [the compound deficiency co-treated with Choline deficiency co-treated with Folic Acid deficiency] results in decreased methylation of DYNLT2B gene (PMID 20938992)
- [the compound deficiency co-treated with Choline deficiency co-treated with Folic Acid deficiency] results in increased methylation of DYNLT4 gene (PMID 20938992)
- [the compound deficiency co-treated with Choline deficiency co-treated with Folic Acid deficiency] results in decreased expression of DYRK1A mRNA (PMID 20938992)
- [the compound deficiency co-treated with Choline deficiency co-treated with Folic Acid deficiency] results in decreased methylation of DYRK3 gene (PMID 20938992)
- [the compound deficiency co-treated with Choline deficiency co-treated with Folic Acid deficiency] results in increased expression of DZIP1L mRNA (PMID 20938992)
- [the compound deficiency co-treated with Choline deficiency co-treated with Folic Acid deficiency] results in decreased methylation of E2F1 gene (PMID 20938992)
- [the compound co-treated with Choline co-treated with Folic Acid co-treated with Betaine co-treated with Vitamin B 12 co-treated with Zinc] results in decreased expression of E2F8 mRNA (PMID 33549593)
- [the compound deficiency co-treated with Choline deficiency co-treated with Folic Acid deficiency] results in decreased methylation of and results in increased expression of EAF2 (PMID 20938992)
- [the compound deficiency co-treated with Choline deficiency co-treated with Folic Acid deficiency] results in decreased methylation of EAF2 gene (PMID 20938992)
- [the compound deficiency co-treated with Choline deficiency co-treated with Folic Acid deficiency] results in increased expression of EAF2 mRNA (PMID 20938992)
- [the compound deficiency co-treated with Choline deficiency co-treated with Folic Acid deficiency] results in increased expression of EAR1 mRNA (PMID 20938992)
- [the compound deficiency co-treated with Choline deficiency co-treated with Folic Acid deficiency] results in increased expression of EAR10 mRNA (PMID 20938992)
- [the compound deficiency co-treated with Choline deficiency co-treated with Folic Acid deficiency] results in increased expression of EAR3 mRNA (PMID 20938992)
- [the compound deficiency co-treated with Choline deficiency co-treated with Folic Acid deficiency] results in increased methylation of EBF1 gene (PMID 20938992)
- [the compound deficiency co-treated with Choline deficiency co-treated with Folic Acid deficiency] results in decreased methylation of EBF2 gene (PMID 20938992)
- [the compound deficiency co-treated with Choline deficiency co-treated with Folic Acid deficiency] results in increased methylation of EBI3 gene (PMID 20938992)
- [the compound deficiency co-treated with Choline deficiency co-treated with Folic Acid deficiency] results in decreased methylation of EBPL gene (PMID 20938992)
- [the compound deficiency co-treated with Choline deficiency co-treated with Folic Acid deficiency] results in increased methylation of and results in decreased expression of ECE1 (PMID 20938992)
- [the compound deficiency co-treated with Choline deficiency co-treated with Folic Acid deficiency] results in increased methylation of ECE1 gene (PMID 20938992)
- [the compound deficiency co-treated with Choline deficiency co-treated with Folic Acid deficiency] results in decreased methylation of ECE2 gene (PMID 20938992)
- [the compound deficiency co-treated with Choline deficiency co-treated with Folic Acid deficiency] results in increased methylation of ECH1 gene (PMID 20938992)
- [the compound deficiency co-treated with Choline deficiency co-treated with Folic Acid deficiency] results in decreased methylation of ECHDC1 gene (PMID 20938992)
- [the compound deficiency co-treated with Choline deficiency co-treated with Folic Acid deficiency] results in increased expression of EDNRB mRNA (PMID 20938992)
- [the compound deficiency co-treated with Choline deficiency co-treated with Folic Acid deficiency] results in decreased methylation of EEF1A1 gene (PMID 20938992)
- [the compound deficiency co-treated with Choline deficiency co-treated with Folic Acid deficiency] results in increased expression of EEF1G mRNA (PMID 20938992)
- [the compound deficiency co-treated with Choline deficiency co-treated with Folic Acid deficiency] results in decreased methylation of EEF2K gene (PMID 20938992)
- [the compound deficiency co-treated with Choline deficiency co-treated with Folic Acid deficiency] results in increased expression of EFEMP2 mRNA (PMID 20938992)
- [the compound deficiency co-treated with Choline deficiency co-treated with Folic Acid deficiency] results in increased expression of EFHC1 mRNA (PMID 20938992)
- [the compound deficiency co-treated with Choline deficiency co-treated with Folic Acid deficiency] results in decreased methylation of EFHD1 gene (PMID 20938992)
- [the compound deficiency co-treated with Choline deficiency co-treated with Folic Acid deficiency] results in decreased methylation of EFNA1 gene (PMID 20938992)
- [the compound deficiency co-treated with Choline deficiency co-treated with Folic Acid deficiency] results in increased methylation of EFNA2 gene (PMID 20938992)
- [the compound deficiency co-treated with Choline deficiency co-treated with Folic Acid deficiency] results in decreased methylation of EFNA3 gene (PMID 20938992)
- [the compound deficiency co-treated with Choline deficiency co-treated with Folic Acid deficiency] results in decreased methylation of EFNA5 gene (PMID 20938992)

Compound: Methionine (MeSH D008715)
